regulation of negative chemotaxis enabled by f2rl1.1 Drer
GO-CAM causal activity model. Organism: Danio rerio.

Activities:
1. activity of f2rl1.1 [PMID 34624042]
   occurs in: keratinocyte [PMID 34624042]
   is causally upstream of or within regulation of negative chemotaxis [PMID 34624042]

Gene products: f2rl1.1